otenzepad
organism not stated, Comparative Toxicogenomics Database, MeSH C048593

Interactions in context:
- otenzepad binds to and results in decreased activity of CHRM2 protein (PMID 11804996, 15251036, 17040474)
